MNXR122428: (+)-piperitol/(+)-sesamin synthase

Reaction: (+)-pinoresinol (MNXM5999) + a reduced flavin (MNXM728238) + O2 (MNXM735438) = an oxidized flavin (MNXM729100) + (+)-piperitol (MNXM7909) + 2 H2O (WATER)
Not balanced or not checked.
Compounds:
- (+)-pinoresinol (MNXM5999; chebi:40), C20H22O6, charge 0, SMILES COC1=C(O)C=CC([C@H]2OC[C@H]3[C@@H]2CO[C@@H]3C2=CC(OC)=C(O)C=C2)=C1
- a reduced flavin (MNXM728238; chebi:62787), C12H11N4O2*, charge 0, SMILES [*]N1C2=CC(C)=C(C)C=C2NC2=C1NC(=O)NC2=O
- O2 (MNXM735438; chebi:15379), O2, charge 0, SMILES O=O
- an oxidized flavin (MNXM729100; chebi:60531), C12H8N4O2*, charge -1, SMILES [*]N1C2=CC(C)=C(C)C=C2N=C2C(=O)[N-]C(=O)N=C21
- (+)-piperitol (MNXM7909; chebi:141003), C20H20O6, charge 0, SMILES COC1=C(O)C=CC([C@H]2OC[C@H]3[C@@H]2CO[C@@H]3C2=CC3=C(C=C2)OCO3)=C1
- H2O (WATER; mnx:WATER), H2O, charge 0, SMILES [H]O[H]
EC numbers: 1.14.19.74 ((+)-piperitol/(+)-sesamin synthase)

The same reaction in each source database:
- MetaCyc RXN-8695: (+)-pinoresinol + a reduced [NADPH-hemoprotein reductase] + dioxygen => (+)-piperitol + an oxidized [NADPH-hemoprotein reductase] + 2 H2O
